Pathway: D-glycero-D-manno-heptose 7-phosphate biosynthesis
Organism: Pseudomonas fluorescens (strain SBW25)

Class: Carbohydrate biosynthesis

Sub-pathway: D-glycero-alpha-D-manno-heptose 7-phosphate and D-glycero-beta-D-manno-heptose 7-phosphate from sedoheptulose 7-phosphate
Step 1 of 1: Phosphoheptose isomerase, gene gmhA (PFLU_0933), UniProt C3KBY0, EC 5.3.1.28
  2 D-sedoheptulose 7-phosphate = D-glycero-alpha-D-manno-heptose 7-phosphate + D-glycero-beta-D-manno-heptose 7-phosphate [RHEA:27489]
  Cofactors: Zn(2+)
  Location: Cytoplasm
  Function: Catalyzes the isomerization of sedoheptulose 7-phosphate in D-glycero-D-manno-heptose 7-phosphate.
  Evidence for the pathway: by sequence model
